Enzyme: Transferred to 4.2.99.18
EC 3.1.25.2
Class: Hydrolases > Acting on ester bonds > Site-specific endodeoxyribonucleases that are specific for altered bases

[Comment]
- Transferred entry: endodeoxyribonuclease (apurinic or apyrimidinic). Now EC 4.2.99.18, DNA-(apurinic or apyrimidinic site) lyase

[History]
- EC 3.1.25.2 created 1978, deleted 1992
